GDP-6-deoxy-d-altro-heptose synthesis pathway in C
Complete 6-Deoxy-d-altro-heptose Biosynthesis Pathway from Campylobacter jejuni. Matthew McCallum, et al. J Biol Chem. 2012 Aug 24;287(35):29776-29788. PMC3436146, F1

GDP-6-deoxy-d-altro-heptose synthesis pathway in C. jejuni 81-176. The pathway results from the combination of the CE, MS, and NMR spectroscopy analyses described in these studies. The thickness of the arrows represents the catalytic efficiency of the specified reaction.
